Curated chemical-gene interactions, Comparative Toxicogenomics Database
Organism: Canis lupus familiaris

Effects on cell and tissue processes:
- the compound inhibits the reaction [favipiravir results in increased negative regulation of viral process], in Madin Darby Canine Kidney Cells (PMID 15728892)
- the compound inhibits the reaction [Ribavirin results in increased negative regulation of viral process], in Madin Darby Canine Kidney Cells (PMID 15728892)

Compound: Guanine (MeSH D006147)
